N-tetradecanoylethanolamine (cpd41384) in ModelSEED biochemistry

formula C16H33NO2, charge 0; SMILES CCCCCCCCCCCCCC(=O)NCCO; InChIKey JHIXEZNTXMFXEK-UHFFFAOYSA-N

Synonyms: AM 3165; Comperlan MM; Loramine MY 228; N-(2-hydroxyethyl)myristamide; N-(2-hydroxyethyl)tetradecanamide; N-(myristoyl)ethanolamine; N-(tetradecanoyl)-ethanolamine; N-myristoylethanolamine

MetaCyc CPD-22246; ChEBI 85262

Formed in:
- H2O + N-tetradecanoyl-1,2-di-(9Z-octadecenoyl)-sn-glycero-3-phosphoethanolamine <=> H+ + 1,2-(9Z-octadecenoyl)-sn-glycero-3-phosphate + N-tetradecanoylethanolamine (rxn52110)
Consumed in:
- H2O + N-tetradecanoylethanolamine <=> Aminoethanol + Myristic acid (rxn52088)